A compound

Properties
  Formula: C19H24N2O
  Exact mass: 296.1889
  Mol weight: 296.41

Reactions
  Corynantheal <=> this compound (R08498)

Pathways
  Biosynthesis of various alkaloids (map00996)
  Biosynthesis of alkaloids derived from shikimate pathway (map01063)

This compound is Cinchonamine.
KEGG compound C16727

Cross-references
  CAS: 482-28-0
  PubChem: 96023251
  NIKKAJI: J9.865E
